RHEA:56660: 3-oxocholoyl-CoA 4-desaturase

Enzyme classification: EC 1.3.1.115, 3-oxocholoyl-CoA 4-desaturase
Equation: 7alpha-hydroxy-3-oxochol-24-oyl-CoA + NAD(+) = 7alpha-hydroxy-3-oxochol-4-en-24-oyl-CoA + NADH + H(+)
Left side:
- 7alpha-hydroxy-3-oxochol-24-oyl-CoA [3-oxochenodeoxycholoyl-CoA(4−)]: CHEBI:136698; formula C45H68N7O19P3S, charge -4; SMILES C[C@H](CCC(=O)SCCNC(=O)CCNC(=O)[C@H](O)C(C)(C)COP(=O)([O-])OP(=O)([O-])OC[C@H]1O[C@@H](n2cnc3c(N)ncnc32)[C@H](O)[C@@H]1OP(=O)([O-])[O-])[C@H]1CC[C@H]2[C@@H]3[C@H](O)C[C@@H]4CC(=O)CC[C@]4(C)[C@H]3CC[C@]12C
- NAD(+) [NAD(1−)]: CHEBI:57540; formula C21H26N7O14P2, charge -1; SMILES NC(=O)c1ccc[n+]([C@@H]2O[C@H](COP(=O)([O-])OP(=O)([O-])OC[C@H]3O[C@@H](n4cnc5c(N)ncnc54)[C@H](O)[C@@H]3O)[C@@H](O)[C@H]2O)c1
Right side:
- 7alpha-hydroxy-3-oxochol-4-en-24-oyl-CoA [7α-hydroxy-3-oxochol-4-en-24-oyl-CoA(4−)]: CHEBI:140636; formula C45H66N7O19P3S, charge -4; SMILES C[C@H](CCC(=O)SCCNC(=O)CCNC(=O)[C@H](O)C(C)(C)COP(=O)([O-])OP(=O)([O-])OC[C@H]1O[C@@H](n2cnc3c(N)ncnc32)[C@H](O)[C@@H]1OP(=O)([O-])[O-])[C@H]1CC[C@H]2[C@@H]3[C@H](O)CC4=CC(=O)CC[C@]4(C)[C@H]3CC[C@]12C
- NADH [NADH(2−)]: CHEBI:57945; formula C21H27N7O14P2, charge -2; SMILES NC(=O)C1=CN([C@@H]2O[C@H](COP(=O)([O-])OP(=O)([O-])OC[C@H]3O[C@@H](n4cnc5c(N)ncnc54)[C@H](O)[C@@H]3O)[C@@H](O)[C@H]2O)C=CC1
- H(+) [hydron]: CHEBI:15378; formula H, charge 1; SMILES [H+]
Reaction SMILES (left to right): [H][C@@]12CC(=O)CC[C@]1(C)[C@@]1([H])CC[C@]3(C)[C@@]([H])([C@]([H])(C)CCC(=O)SCCNC(=O)CCNC(=O)[C@H](O)C(C)(C)COP(=O)([O-])OP(=O)([O-])OC[C@H]4O[C@@H](N5C=NC6=C5N=CN=C6N)[C@H](O)[C@@H]4OP(=O)([O-])[O-])CC[C@@]3([H])[C@]1([H])[C@H](O)C2.NC(=O)C1=CC=C[N+]([C@@H]2O[C@H](COP(=O)([O-])OP(=O)([O-])OC[C@H]3O[C@@H](N4C=NC5=C4N=CN=C5N)[C@H](O)[C@@H]3O)[C@@H](O)[C@H]2O)=C1>>[H][C@]12CC[C@]3(C)[C@@]([H])([C@]([H])(C)CCC(=O)SCCNC(=O)CCNC(=O)[C@H](O)C(C)(C)COP(=O)([O-])OP(=O)([O-])OC[C@H]4O[C@@H](N5C=NC6=C5N=CN=C6N)[C@H](O)[C@@H]4OP(=O)([O-])[O-])CC[C@@]3([H])[C@]1([H])[C@H](O)CC1=CC(=O)CC[C@@]12C.NC(=O)C1=CN([C@@H]2O[C@H](COP(=O)([O-])OP(=O)([O-])OC[C@H]3O[C@@H](N4C=NC5=C4N=CN=C5N)[C@H](O)[C@@H]3O)[C@@H](O)[C@H]2O)C=CC1.[H+]
Status: approved, chemically balanced.
Cross-references: MetaCyc RXN-17400

Enzymes curated in Swiss-Prot (1 proteins, 1 organisms):
- Clostridium scindens (strain JCM 10418 / VPI 12708): baiCD, 3-oxocholoyl-CoA 4-desaturase (P19410; experimental; PMID:18047844)

Literature: PMID:18047844
